MIBiG BGC0001629: jessenipeptin

Organism: Pseudomonas sp. QS1027 (NCBI taxon 2056244)
Biosynthetic class: NRPS, Type I (release by macrolactonization)
Locus: MT505440.1. Evidence linking the locus to the compound: Knock-out studies
Annotation: completeness complete, quality questionable.

Compounds
- jessenipeptin: SMILES CCCCCCC[C@H](CC(=O)N/C(=C\C)/C(=O)N1CCC[C@@H]1C(=O)N[C@H]([C@H](C)CC)C(=O)N[C@H](C(C)C)C(=O)N[C@H](C)C(=O)N[C@H](C)C(=O)N[C@@H](C)C(=O)N[C@H](C(C)C)C(=O)N[C@H](CO)C(=O)N[C@H](C)C(=O)N[C@H](C(C)C)C(=O)N[C@H](C)C(=O)N[C@H](CC(C)C)C(=O)N/C(=C\C)/C(=O)N[C@@H]2[C@H](OC(=O)[C@@H](NC(=O)[C@H](NC(=O)[C@@H](NC(=O)[C@@H](NC2=O)C)CCN)CO)CC3=CC=CC=C3)C)O; bioactivity: antibacterial; structure evidence: Chemical derivatisation; database ids pubchem:145720625

Genes, in cluster order
- jesA (QMS47799.1; 5370 aa, + strand): JesA. predicted role: biosynthetic; domain order Condensation_Starter - AMP-binding - PCP - Condensation_Dual - AMP-binding - PCP - Condensation_Dual - AMP-binding - PCP - Condensation_Dual - AMP-binding - PCP - Condensation_Dual - AMP-binding - PCP
- jesB (QMS47798.1; 5457 aa, + strand): JesB. predicted role: biosynthetic; domain order Condensation_Dual - AMP-binding - PCP - Condensation_Dual - AMP-binding - PCP - Condensation_Dual - AMP-binding - PCP - Condensation_Dual - AMP-binding - PCP - Condensation_Dual - AMP-binding - PCP
- jesC (QMS47800.1; 10276 aa, + strand): JesC. predicted role: biosynthetic; domain order Condensation_Dual - AMP-binding - PCP - Condensation_Dual - AMP-binding - PCP - Condensation_Dual - AMP-binding - PCP - Condensation_Dual - AMP-binding - PCP - Condensation_Dual - AMP-binding - PCP - Condensation_Dual - AMP-binding - PCP - Condensation_LCL - AMP-binding - PCP - Condensation_LCL - AMP-binding - PCP - Condensation_Dual - AMP-binding - PCP - Thioesterase

Assembly line
Module 1 on jesA (NRPS type1): condensation (Starter) - adenylation selecting threonine
Module 2 on jesA (NRPS type1): condensation (Dual) - adenylation selecting proline
Module 3 on jesA (NRPS type1): condensation (Dual) - adenylation selecting isoleucine
Module 4 on jesA (NRPS type1): condensation (Dual) - adenylation selecting valine
Module 5 on jesA (NRPS type1): condensation (Dual) - adenylation selecting alanine
Module 6 on jesB (NRPS type1): condensation (Dual) - adenylation selecting alanine
Module 7 on jesB (NRPS type1): condensation (Dual) - adenylation selecting alanine
Module 8 on jesB (NRPS type1): condensation (Dual) - adenylation selecting valine
Module 9 on jesB (NRPS type1): condensation (Dual) - adenylation selecting serine
Module 10 on jesB (NRPS type1): condensation (Dual) - adenylation selecting alanine
Module 11 on jesC (NRPS type1): condensation (Dual) - adenylation selecting valine
Module 12 on jesC (NRPS type1): condensation (Dual) - adenylation selecting alanine
Module 13 on jesC (NRPS type1): condensation (Dual) - adenylation selecting leucine
Module 14 on jesC (NRPS type1): condensation (Dual) - adenylation selecting threonine
Module 15 on jesC (NRPS type1): condensation (Dual) - adenylation selecting threonine
Module 16 on jesC (NRPS type1): condensation (Dual) - adenylation selecting alanine
Module 17 on jesC (NRPS type1): condensation (LCL) - adenylation selecting 2,4-Diaminobutyric acid
Module 18 on jesC (NRPS type1): condensation (LCL) - adenylation selecting serine
Module 19 on jesC (NRPS type1): condensation (Dual) - adenylation selecting phenylalanine

References: doi:10.1073/pnas.1721790115